UDP-N-acetyl-D-galactosamine biosynthesis II (MetaCyc pathway)

15 reactions in ModelSEED biochemistry, ordered through shared intermediates.

1. ATP + D-Glucose <=> ADP + H+ + D-glucose-6-phosphate
  ATP:D-glucose 6-phosphotransferase, rxn00216; EC 2.7.1.1, 2.7.1.2; dG'0 -3.3 +/- 0.3 kcal/mol (openTECR)
2. D-glucose-6-phosphate <=> beta-D-Fructose 6-phosphate
  Glucose 6 Phosphate Isomerase, rxn33838; EC 5.3.1.9; dG'0 0.7 +/- 0.3 kcal/mol (openTECR)
3. H2O + alpha-D-glucosamine 6-phosphate <=> NH3 + beta-D-Fructose 6-phosphate
  unnamed reaction, rxn40734; EC 3.5.99.6; dG'0 1.2 +/- 0.0 kcal/mol (openTECR)
4. H2O + D-Glucosamine phosphate <=> NH3 + beta-D-Fructose 6-phosphate
  D-glucosamine-6-phosphate aminohydrolase (ketol isomerizing), rxn15061; EC 3.5.99.6; dG'0 1.2 +/- 0.0 kcal/mol (openTECR)
5. beta-D-Glucose 6-phosphate <=> beta-D-Fructose 6-phosphate
  glucose-6-phosphate isomerase, rxn20522; EC 5.3.1.9; dG'0 0.7 +/- 0.3 kcal/mol (openTECR)
6. ATP + beta-D-Glucose <=> ADP + H+ + beta-D-Glucose 6-phosphate
  ATP:beta-D-glucose 6-phosphotransferase, rxn01169; EC 2.7.1.1, 2.7.1.2; dG'0 -3.3 +/- 0.3 kcal/mol (openTECR)
7. beta-D-Glucose 6-phosphate <=> D-fructose-6-phosphate
  beta-D-Glucose 6-phosphate ketol-isomerase, rxn02380; EC 5.3.1.9; dG'0 0.7 +/- 0.3 kcal/mol (openTECR)
8. CoA + H+ => Acetyl-CoA + D-Glucosamine phosphate
  unnamed reaction, rxn46643; EC 2.3.1.4; dG'0 -274.9 +/- 1.9 kcal/mol (dGPredictor)
9. Acetyl-CoA + D-Glucosamine phosphate <=> CoA + H+ + N-Acetyl-D-glucosamine 6-phosphate
  acetyl-CoA:D-glucosamine-6-phosphate N-acetyltransferase, rxn01483; EC 2.3.1.4
10. N-Acetyl-D-glucosamine 6-phosphate <=> N-Acetyl-D-glucosamine1-phosphate
  N-Acetyl-D-glucosamine 1-phosphate 1,6-phosphomutase, rxn01505; EC 5.4.2.3; dG'0 1.1 +/- 0.0 kcal/mol (openTECR)
11. UTP + H+ + N-Acetyl-D-glucosamine1-phosphate <=> PPi + UDP-N-acetylglucosamine
  UTP:N-acetyl-alpha-D-glucosamine-1-phosphate uridylyltransferase, rxn00293; EC 2.7.7.23; dG'0 0.4 +/- 0.0 kcal/mol (openTECR)
12. UDP-N-acetylglucosamine <=> UDP-N-acetyl-D-galactosamine
  UDP-N-acetyl-D-glucosamine 4-epimerase, rxn00295; EC 5.1.3.2, 5.1.3.7; dG'0 -0.6 +/- 0.0 kcal/mol (openTECR)
13. UTP + H+ + N-Acetyl-alpha-D-glucosamine 1-phosphate <=> PPi + UDP-N-acetylglucosamine
  N-acetylglucosamine-1-phosphate uridyltransferase, rxn28025; EC 2.7.7.23; dG'0 0.4 +/- 0.0 kcal/mol (openTECR)
14. UDP-N-acetylglucosamine <=> UDP-GalNAc
  unnamed reaction, rxn44937; EC 5.1.3.7; dG'0 -0.6 +/- 0.0 kcal/mol (openTECR)
15. N-Acetyl-D-glucosamine 6-phosphate <=> N-Acetyl-alpha-D-glucosamine 1-phosphate
  N-Acetyl-D-glucosamine 1-phosphate 1,6-phosphomutase, rxn33502; EC 5.4.2.3; dG'0 1.1 +/- 0.0 kcal/mol (openTECR)

Classes: UDP-N-acetyl-D-galactosamine Biosynthesis; UDP-sugar Biosynthesis; Sugar Nucleotide Biosynthesis; Sugar Biosynthesis; Carbohydrate Biosynthesis

Contains: D-sorbitol biosynthesis I; UDP-N-acetyl-D-galactosamine biosynthesis I